Dibenzofurans, Polychlorinated
organism not stated, Comparative Toxicogenomics Database, MeSH D000072338

Dibenzofurans, Polychlorinated binds to protein:
- AHR (PMID 1336723)

Interactions in context:
- Dibenzofurans, Polychlorinated binds to and results in increased activity of AHR protein (PMID 10190573)
